Organism: Homo sapiens
Location: Mitochondrion membrane; Multi-pass membrane protein
General function: Involved in cation transmembrane transporter activity
Specific function: Potential iron transporter
Domains: Mtc (PF03820)

## Associated metabolites
Fe2+

## Gene Ontology
Component: cell part; membrane
Function: transporter activity; cation transmembrane transporter activity; ion transmembrane transporter activity; substrate-specific transmembrane transporter activity; transmembrane transporter activity
Process: transmembrane transport; cation transport; ion transport; transport; establishment of localization

## References
PMID 15489334, PMID 19608861, PMID 15164054, PMID 14756423

Protein: Sideroflexin-4 (gene SFXN4, UniProt Q6P4A7, HMDBP08694, locus 10q26.11); also called Breast cancer resistance marker 1